Dopaxanthin quinone (cpd17850) in ModelSEED biochemistry

formula C18H15N2O8, charge -1; SMILES O=C([O-])C1=C/C(=C/C=[NH+]\[C@@H](CC2=CC(=O)C(=O)C=C2)C(=O)[O-])C[C@@H](C(=O)[O-])[NH2+]1; InChIKey DVOFEZJSDVPRON-AFUNOPLTSA-M

KEGG C17753; MetaCyc CPD-8672

Formed in:
- O2 + 2 Dopaxanthin => 2 H2O + 2 Dopaxanthin quinone (rxn14223, EC 1.10.3.-)
- O2 + Portulacaxanthin II => H2O + Dopaxanthin quinone (rxn14330, EC 1.14.18.-)
Consumed in:
- Dopaxanthin quinone => Betanidin (rxn15810)